Carnitine metabolism in Salmonella typhimurium (strain LT2 / SGSC1412 / ATCC 700720)

Class: Amine and polyamine metabolism

Member: Crotonobetainyl-CoA reductase, gene caiA (STM0073), UniProt Q8ZRX2, EC 1.3.8.13
  4-(trimethylamino)butanoyl-CoA + oxidized [electron-transfer flavoprotein] + H(+) = crotonobetainyl-CoA + reduced [electron-transfer flavoprotein] [RHEA:51584]
  Cofactors: FAD
  Location: Cytoplasm
  Function: Catalyzes the reduction of crotonobetainyl-CoA to gamma-butyrobetainyl-CoA.
  Evidence for the pathway: by sequence model
Member: L-carnitine CoA-transferase, gene caiB (STM0072), UniProt Q8ZRX3, EC 2.8.3.21
  crotonobetainyl-CoA + (R)-carnitine = crotonobetaine + (R)-carnitinyl-CoA [RHEA:28526]
  4-(trimethylamino)butanoyl-CoA + (R)-carnitine = (R)-carnitinyl-CoA + 4-(trimethylamino)butanoate [RHEA:28418]
  Location: Cytoplasm
  Function: Catalyzes the reversible transfer of the CoA moiety from gamma-butyrobetainyl-CoA to L-carnitine to generate L-carnitinyl-CoA and gamma-butyrobetaine. Is also able to catalyze the reversible transfer of the CoA moiety from gamma-butyrobetainyl-CoA or L-carnitinyl-CoA to crotonobetaine to generate crotonobetainyl-CoA (By similarity).
Member: Crotonobetaine/carnitine--CoA ligase, gene caiC (STM0071), UniProt Q8ZRX4, EC 6.2.1.48
  4-(trimethylamino)butanoate + ATP + CoA = 4-(trimethylamino)butanoyl-CoA + AMP + diphosphate [RHEA:55960]
  crotonobetaine + ATP + CoA = crotonobetainyl-CoA + AMP + diphosphate [RHEA:30079]
  (R)-carnitine + ATP + CoA = (R)-carnitinyl-CoA + AMP + diphosphate [RHEA:28514]
  Function: Catalyzes the transfer of CoA to carnitine, generating the initial carnitinyl-CoA needed for the CaiB reaction cycle. Also has activity toward crotonobetaine and gamma-butyrobetaine.
  Evidence for the pathway: by sequence model
Member: Carnitinyl-CoA dehydratase, gene caiD (STM0070), UniProt Q8ZRX5, EC 4.2.1.149
  (R)-carnitinyl-CoA = crotonobetainyl-CoA + H2O [RHEA:28338]
  Function: Catalyzes the reversible dehydration of L-carnitinyl-CoA to crotonobetainyl-CoA.
  Evidence for the pathway: by sequence model
Member: Carnitine operon protein CaiE, gene caiE (STM0069), UniProt Q8ZRX6
  Function: Overproduction of CaiE stimulates the activity of CaiB and CaiD.
  Evidence for the pathway: by sequence model
Member: L-carnitine/gamma-butyrobetaine antiporter, gene caiT (STM0074), UniProt Q8ZRX1
  4-(trimethylamino)butanoate(in) + (R)-carnitine(out) = 4-(trimethylamino)butanoate(out) + (R)-carnitine(in) [RHEA:29427]
  Location: Cell inner membrane; Multi-pass membrane protein
  Function: Catalyzes the exchange of L-carnitine for gamma-butyrobetaine.
  Evidence for the pathway: by sequence model
Member: Protein FixA, gene fixA (STM0075), UniProt Q8ZRX0
  Function: Required for anaerobic carnitine reduction. May bring reductant to CaiA.
  Evidence for the pathway: by sequence model
Member: Protein FixB, gene fixB (STM0076), UniProt P64095
  Function: Required for anaerobic carnitine reduction. May bring reductant to CaiA.
  Evidence for the pathway: by sequence model
